Organism: Homo sapiens

Ligands in cell-cell communication lists:
HLA-F (HLA class I histocompatibility antigen, alpha chain F): listed by CellChatDB (via LIANA), CellChatDB v2, CellPhoneDB (via LIANA), CellPhoneDB v5, Cellinker (via LIANA), ConnectomeDB2025, ICELLNET v2, LIANA consensus, NicheNet v2, OmniPath ligrecextra; MHC-I signalling; cell-cell contact; Signaling by HLA; ligand-receptor; HLA recognition: KIR; PMID 28484462, 27455421, 27649529
BMP10 (Bone morphogenetic protein 10): listed by CellPhoneDB (via LIANA), LIANA consensus
HLA-B (HLA class I histocompatibility antigen, B alpha chain): listed by ConnectomeDB2025, ICELLNET v2; HLA recognition: KIR; PMID 28603523, 21804024

Receptor: KIR3DS1
Protein name: Killer cell immunoglobulin-like receptor 3DS1